Organism: Homo sapiens
Source: Ramilowski location, location

Members (30):
1. ADAM15, AFDN, AHI1, AJAP1, APC, ARHGAP24, CAMSAP3, CTNNA1, CTNNB1, CXADR, EPB41L5, JUP, KIFC3, LIMD1, MPP7, NECTIN4, NIBAN2, PGM5, PIP5K1C, PLEKHA7, PTPRK, SCRIB, SDCBP, SORBS1, SYNM, TJP2, TMEM204, VCL, VEZT, WTIP

Category: adherens junction